MNXR202244: reaction in the MetaNetX namespace

Reaction: acetyl-CoA (MNXM1104266) + N-terminal L-prolyl-[protein] (MNXM1563404) = N-terminal N(alpha)-acetyl-L-prolyl-[protein] (MNXM1563405) + CoA (MNXM727276)
Not balanced or not checked.
Compounds:
- acetyl-CoA (MNXM1104266; chebi:57288), C23H34N7O17P3S, charge -4, SMILES CC(=O)SCCNC(=O)CCNC(=O)[C@H](O)C(C)(C)COP(=O)([O-])OP(=O)([O-])OC[C@H]1O[C@@H](N2C=NC3=C2N=CN=C3N)[C@H](O)[C@@H]1OP(=O)([O-])[O-]
- N-terminal L-prolyl-[protein] (MNXM1563404; rheaG:18495)
- N-terminal N(alpha)-acetyl-L-prolyl-[protein] (MNXM1563405; rheaG:18496)
- CoA (MNXM727276; chebi:57287), C21H32N7O16P3S, charge -4, SMILES CC(C)(COP(=O)([O-])OP(=O)([O-])OC[C@H]1O[C@@H](N2C=NC3=C2N=CN=C3N)[C@H](O)[C@@H]1OP(=O)([O-])[O-])[C@@H](O)C(=O)NCCC(=O)NCCS

The same reaction in each source database:
- Rhea 75247: N-terminal L-prolyl-[protein] + acetyl-CoA = N-terminal N(alpha)-acetyl-L-prolyl-[protein] + CoA + H(+)
